MNXR140959: reaction in the MetaNetX namespace

Reaction: (2S)-hydroxybutanoate + an electron-transfer quinone = 2-oxobutanoate + an electron-transfer quinol
Mass and charge balanced.
Compounds:
- (2S)-hydroxybutanoate (MNXM1363881; chebi:73709), C4H7O3, charge -1, SMILES CC[C@H](O)C(=O)[O-]
- an electron-transfer quinone (MNXM2824; metacycM:ETR-Quinones), C6O2*4, charge 0, SMILES [*]C1=C([*])C(=O)C([*])=C([*])C1=O
- 2-oxobutanoate (MNXM159; chebi:16763), C4H5O3, charge -1, SMILES CCC(=O)C(=O)[O-]
- an electron-transfer quinol (MNXM162252; metacycM:ETR-Quinols), C6H2O2*4, charge 0, SMILES [*]C1=C([*])C(O)=C([*])C([*])=C1O

The same reaction in each source database:
- MetaCyc RXN0-7227: an electron-transfer quinone + (S)-2-hydroxybutanoate => an electron-transfer quinol + 2-oxobutanoate
- ModelSEED rxn45716: 2-Hydroxybutyrate + ETR-Quinones = 2-Oxobutyrate + ETR-Quinols
